TRR2 (Saccharomyces cerevisiae): relations recorded in KEGG
The pairs below are inferred automatically from reactions and complexes. Any citations are for those, not for the pair itself.

TRR2 controls consumption of methylseleninic acid; selenite(2-).
TRR2 controls production of methylselenol; selane.